Organism: Saccharomyces cerevisiae S288C
EC: 1.1.2.4
Location: Mitochondrion inner membrane
General function: Involved in catalytic activity
Specific function: Catalyzes the stereospecific oxidation of D-lactate to pyruvate

Reactions
D-Lactic acid + ferricytochrome c => Pyruvic acid + Pentane + hydron

Pathways
Pyruvate metabolism (PW002447); Pyruvate metabolism (ec00620)

Metabolites
Pyruvic acid; D-Lactic acid; hydron; Pentane; ferricytochrome c

Gene Ontology
Function: catalytic activity; binding; nucleoside binding; purine nucleoside binding; adenyl nucleotide binding; FAD or FADH2 binding; oxidoreductase activity

References
PMID 8492799, PMID 9169867, PMID 11502169, PMID 14562106

Protein: D-lactate dehydrogenase [cytochrome] 1, mitochondrial (DLD1, YDL174C, UniProt P32891); also called D-lactate ferricytochrome C oxidoreductase, D-LCR